Organism: Homo sapiens
Source: scConnect, family

Members (10):
HSP90AA1, HSP90AB1, HSP90B1, HSPA1A, HSPA1B, HSPA1L, HSPA2, HSPA6, HSPA8, TRAP1

Category: Heat shock proteins